Reaction: beta-D-Glucose + p-Nitrophenyl-beta-D-glucoside <-> Cellobiose + p-Nitrophenol (SABIO-RK)
MetaNetX Reaction: MNXR144409

Thermotoga neapolitana: glucan 1,4-beta-glucosidase (EC 3.2.1.74), gghA (B9K7M5). Source: Cloning and characterization of the glucooligosaccharide catabolic pathway beta-glucan glucohydrolase and cellobiose phosphorylase in the marine hyperthermophile Thermotoga neapolitana (PMID 10960102).
  - p-Nitrophenyl-beta-D-glucoside + beta-D-Glucose => Cellobiose + p-Nitrophenol; rate law Michaelis-Menten; recombinant; pH 6.4, 85 °C; concentration(p-Nitrophenyl-beta-D-glucoside) 0.002 to 0.04 M, kcat/Km(p-Nitrophenyl-beta-D-glucoside) 4.58e+05 M^-1 s^-1, Km(p-Nitrophenyl-beta-D-glucoside) 0.00193 M, kcat 883.9 s^-1